L-2-Aminoadipate (cpd00705) in ModelSEED biochemistry

formula C6H10NO4, charge -1, mass 160.0; SMILES [NH3+][C@@H](CCCC(=O)[O-])C(=O)[O-]; InChIKey OYIFNHCXNCRBQI-BYPYZUCNSA-M

Synonyms: (2S)-2-azaniumylhexanedioate; 2-amino-hexanedioate; L-2-Aminoadipic acid; L-2-Aminohexanedioate; L-2-amino-hexanedioic acid; L-2-aminoadipic acid; L-2-aminohexanedioate; L-alpha-Aminoadipate

KEGG C00956; MetaCyc CPD-468; ChEBI 58672; BiGG L2aadp

Formed in:
- PPi + alpha-Aminoadipoyl-C6-AMP => ATP + H+ + L-2-Aminoadipate (rxn02224, EC 1.2.1.31)
- 2 Phosphate + alpha-Aminoadipoyl-C6-AMP => H2O + ATP + L-2-Aminoadipate (rxn02225)
- H2O + NAD + Allysine => NADH + 2 H+ + L-2-Aminoadipate (rxn02226, EC 1.2.1.31)
- H2O + NADP + Allysine => NADPH + 2 H+ + L-2-Aminoadipate (rxn02227, EC 1.2.1.31)
- H2O + Phenylacetyl-CoA + Isopenicillin N <=> CoA + H+ + L-2-Aminoadipate + Penicillin G (rxn03325, EC 2.3.1.164)
- H2O + Isopenicillin N + Acyl-CoA <=> CoA + H+ + L-2-Aminoadipate + Penam (rxn07098, EC 2.3.1.164)
- H2O + Allysine + NAD-P-OR-NOP <=> 2 H+ + L-2-Aminoadipate + NADH-P-OR-NOP (rxn17202, EC 1.2.1.31)
- 2 H2O + delta1-Piperideine-6-L-carboxylate + NAD-P-OR-NOP <=> H+ + L-2-Aminoadipate + NADH-P-OR-NOP (rxn21159, EC 1.2.1.31)
- H2O + Octanoyl-CoA + Isopenicillin N <=> CoA + H+ + L-2-Aminoadipate + Penicillin K (rxn25166, EC 2.3.1.164)
- NAD + Allysine => NADH + L-2-Aminoadipate (rxn30608)
- H2O + Isopenicillin N <=> H+ + L-2-Aminoadipate + 6-Aminopenicillanate (rxn47314)
- PPi + AMP + L-2-aminoadipyl-[LYS2 peptidyl-carrier protein] <=> ATP + L-2-Aminoadipate + ACP (rxn52372)
- 2-Oxoadipate + L-Kynurenine => H2O + L-2-Aminoadipate + Kynurenate (rxn56842)
- 2-Oxoadipate + L-Kynurenine <=> L-2-Aminoadipate + 4-(2-Aminophenyl)-2,4-dioxobutanoate (rxn56843)
Consumed in:
- 2-Oxoglutarate + L-2-Aminoadipate <=> L-Glutamate + 2-Oxoadipate (rxn01423, EC 2.6.1.39)
- H2O + 3 ATP + L-Cysteine + L-Valine + L-2-Aminoadipate => 3 PPi + 3 AMP + 3 H+ + ACV (rxn03326, EC 6.3.2.26)
- L-2-Aminoadipate => N2-Acetyl-L-aminoadipate (rxn04656)
- ATP + NADH + H+ + L-2-Aminoadipate <=> NAD + PPi + AMP + Allysine (rxn09637)
- ATP + NADPH + H+ + L-2-Aminoadipate <=> NADP + PPi + AMP + Allysine (rxn09638, EC 1.2.1.95)
- ATP + L-2-Aminoadipate + alpha-Aminoadipate carrier protein LysW <=> ADP + Phosphate + H+ + LysW-gamma-L-alpha-aminoadipate (rxn16617, EC 6.3.2.-, 6.3.2.43)
- NADH + H+ + L-2-Aminoadipate => 2 H2O + NAD + delta1-Piperideine-6-L-carboxylate (rxn21161, EC 1.2.1.31)
- Acetyl-CoA + L-2-Aminoadipate <=> CoA + H+ + N2-Acetyl-L-aminoadipate (rxn24059)
- NADPH + H+ + L-2-Aminoadipate => 2 H2O + NADP + delta1-Piperideine-6-L-carboxylate (rxn37033, EC 1.2.1.31)
- ATP + L-2-Aminoadipate + ACP <=> PPi + AMP + 2-Aminoadipyl-LYS2 (rxn42523)
- ATP + L-2-Aminoadipate + [amino-group carrier protein]-C-terminal-L-glutamate <=> ADP + Phosphate + H+ + [amino-group carrier protein]-C-terminal-N-(1,4-dicarboxybutan-1-yl)-L-glutamine (rxn51462)
- Glyoxalate + L-2-Aminoadipate <=> Glycine + 2-Oxoadipate (rxn56663)